ginsenoside F1 6-O-glucosyltransferase
KEGG ortholog K23523
Symbol: UGTPg101
EC: 2.4.1.366

[Reactions catalysed]
  UDP-glucose + Ginsenoside F1 <=> UDP + Ginsenoside Rg1 (R12387)
  UDP-glucose + Protopanaxatriol <=> UDP + Ginsenoside F1 (R12995)

[Pathways]
  Biosynthesis of various plant secondary metabolites (map00999)
  Biosynthesis of secondary metabolites (map01110)

[Functional classification]
  KEGG Orthology (KO) > Brite Hierarchies > Protein families: metabolism > Glycosyltransferases
  Enzymes > 2. Transferases > 2.4  Glycosyltransferases > 2.4.1  Hexosyltransferases > 2.4.1.366  ginsenoside F1 6-O-glucosyltransferase
  Glycosyltransferases > Others > Hydrophobic molecule

[Cross-references]
  CAZy: GT1

[References]
  Wei W et al. Characterization of Panax ginseng UDP-Glycosyltransferases Catalyzing Protopanaxatriol and Biosyntheses of Bioactive Ginsenosides F1 and Rh1 in Metabolically Engineered Yeasts. Mol Plant 8:1412-24 (2015) PMID:26032089
